Pathway figure: Tumor cell death after electrotransfer of plasmid DNA is associated with cytosolic DNA sensor upregulation
Paper: Tumor cell death after electrotransfer of plasmid DNA is associated with cytosolic DNA sensor upregulation. Katarina Znidar, et al. Oncotarget. 2018 Apr 10;9(27):18665-18681. PMC5922346, F6
Possible Homo sapiens genes, matched automatically to the figure's text: DDX60, TBK1, IRF3, MLKL, TYK2

Caption: After electrotransfer, pDNA (red circles) primarily enters the cell through endocytosis (blue circles). Plasmid DNA must undergo endosomal escape to enter the cytosol. Endosomal escape can occur early in the endocytosis process or later, before pDNA enters the nucleus [, ]. pDNA may possibly enter the cytosol directly via electropores formed in cell membrane []. The presence of pDNA inside the cytosol of different tumor cell lines is associated with the upregulation of cytosolic DNA sensors DDX60, DAI/ZBP1 and the p204 [, , ]. If these cytosolic DNA sensors are activated by binding pDNA, the transcription factor interferon regulator factor 3 (IRF3) is transported from the cytosol to the nucleus to induce transcription of IFNβ and other genes [, , , ]. The upregulated and secreted IFNβ protein may bind to its cell-surface receptor(s) in an autocrine or paracrine fashion, leading to transcription of pro-inflammatory and apoptotic genes. The DNA sensors p204 and DAI/ZBP1 can activate a signaling pathway which leads to the nuclear translocation of the transcription factor NF-ĸB and consequently to transcription of pro-inflammatory cytokines, such as TNFα, which is secreted from the cell [, , , , ]. TNFα may bind to cell-surface receptors, which leads to the activation of two different death mechanisms (apoptosis or necroptosis) []. Another signaling pathway of the cytosolic DNA sensor DAI/ZBP1 leads directly to necroptosis through MLKL activation []. Cytosolic DNA sensors and their signaling pathways described here are present and upregulated in mouse TS/A adenocarcinoma cells, mouse WEHI 164 fibrosarcoma cells, and mouse B16F10 melanoma cells []. Other DNA sensors, whether upregulated, not upregulated, or as yet undiscovered (labeled with “?”) may also influence these signaling pathways.
